Benzene (cpd01007) in ModelSEED biochemistry

formula C6H6, charge 0, mass 78.0; SMILES c1ccccc1; InChIKey UHOVQNZJYSORNB-UHFFFAOYSA-N

Synonyms: Aromatic alkane; Benzen; Benzine; Benzol; Bicarburet of hydrogen; Coal naphtha; Mineral naphtha; Phene

KEGG C01407; MetaCyc BENZENE; ChEBI 16716

Formed in:
- H+ + Benzoate => CO2 + Benzene (rxn58815)
Consumed in:
- NADH + O2 + H+ + Benzene => NAD + cis-Benzeneglycol (rxn02526, EC 1.14.12.3)
- 2 Cl- + Benzene => 5,6-Dichloro-1,3-cyclohexadiene (rxn03825)
- Acetate + Hg2+ + Benzene => H+ + Phenylmercury acetate (rxn20744, EC 4.99.1.2)
- NADH + O2 + H+ + Benzene => H2O + NAD + Phenol (rxn39978)
- H2O + Benzene + Acceptor <=> Phenol + Donor-H2 (rxn57059)